Organism: Homo sapiens

Subunits:
Cyclin-A2 (CCNA2, UniProt P20248). Essential for the control of the cell cycle at the G1/S (start) and the G2/M (mitosis) transitions.
Cyclin-dependent kinase 2 (CDK2, UniProt P24941), EC 2.7.11.22. Serine/threonine-protein kinase involved in the control of the cell cycle; essential for meiosis, but dispensable for mitosis. Phosphorylates CTNNB1, USP37, p53/TP53, NPM1, CDK7, RB1, BRCA2, MYC, NPAT, EZH2. Triggers duplication of centrosomes and DNA. Acts at the G1-S transition to promote the E2F transcriptional program and the initiation of DNA synthesis, and modulates G2 progression; controls the timing of entry into mitosis/meiosis by controlling the subsequent activation of cyclin B/CDK1 by phosphorylation, and coordinates the activation of cyclin B/CDK1 at the centrosome and in the nucleus. Crucial role in orchestrating a fine balance between cellular proliferation, cell death, and DNA repair in human embryonic stem cells (hESCs). Activity of CDK2 is maximal during S phase and G2; activated by interaction with cyclin E during the early stages of DNA synthesis to permit G1-S transition, and subsequently activated by cyclin A2 (cyclin A1 in germ cells) during the late stages of DNA replication to drive the transition from S phase to mitosis, the G2 phase. EZH2 phosphorylation promotes H3K27me3 maintenance and epigenetic gene silencing. Phosphorylates CABLES1 (By similarity). Cyclin E/CDK2 prevents oxidative stress-mediated Ras-induced senescence by phosphorylating MYC. Involved in G1-S phase DNA damage checkpoint that prevents cells with damaged DNA from initiating mitosis; regulates homologous recombination-dependent repair by phosphorylating BRCA2, this phosphorylation is low in S phase when recombination is active, but increases as cells progress towards mitosis. In response to DNA damage, double-strand break repair by homologous recombination a reduction of CDK2-mediated BRCA2 phosphorylation. Phosphorylation of RB1 disturbs its interaction with E2F1. NPM1 phosphorylation by cyclin E/CDK2 promotes its dissociates from unduplicated centrosomes, thus initiating centrosome duplication. Cyclin E/CDK2-mediated phosphorylation of NPAT at G1-S transition and until prophase stimulates the NPAT-mediated activation of histone gene transcription during S phase. Required for vitamin D-mediated growth inhibition by being itself inactivated. Involved in the nitric oxide- (NO) mediated signaling in a nitrosylation/activation-dependent manner. USP37 is activated by phosphorylation and thus triggers G1-S transition. CTNNB1 phosphorylation regulates insulin internalization. Phosphorylates FOXP3 and negatively regulates its transcriptional activity and protein stability (By similarity). Phosphorylates CDK2AP2 (PubMed:12944431).
DNA polymerase alpha catalytic subunit (POLA1, UniProt P09884), EC 2.7.7.7. Plays an essential role in the initiation of DNA replication. During the S phase of the cell cycle, the DNA polymerase alpha complex (composed of a catalytic subunit POLA1/p180, a regulatory subunit POLA2/p70 and two primase subunits PRIM1/p49 and PRIM2/p58) is recruited to DNA at the replicative forks via direct interactions with MCM10 and WDHD1. The primase subunit of the polymerase alpha complex initiates DNA synthesis by oligomerising short RNA primers on both leading and lagging strands. These primers are initially extended by the polymerase alpha catalytic subunit and subsequently transferred to polymerase delta and polymerase epsilon for processive synthesis on the lagging and leading strand, respectively. The reason this transfer occurs is because the polymerase alpha has limited processivity and lacks intrinsic 3' exonuclease activity for proofreading error, and therefore is not well suited for replicating long complexes.
DNA polymerase subunit alpha B (POLA2, UniProt Q14181). May play an essential role at the early stage of chromosomal DNA replication by coupling the polymerase alpha/primase complex to the cellular replication machinery
Replication factor C subunit 1 (RFC1, UniProt P35251)
Replication factor C subunit 2 (RFC2, UniProt P35250). The elongation of primed DNA templates by DNA polymerase delta and epsilon requires the action of the accessory proteins proliferating cell nuclear antigen (PCNA) and activator 1. This subunit binds ATP (By similarity).
Replication factor C subunit 3 (RFC3, UniProt P40938). The elongation of primed DNA templates by DNA polymerase delta and epsilon requires the action of the accessory proteins proliferating cell nuclear antigen (PCNA) and activator 1.
Replication factor C subunit 4 (RFC4, UniProt P35249). The elongation of primed DNA templates by DNA polymerase delta and epsilon requires the action of the accessory proteins proliferating cell nuclear antigen (PCNA) and activator 1. This subunit may be involved in the elongation of the multiprimed DNA template.
Replication factor C subunit 5 (RFC5, UniProt P40937). The elongation of primed DNA templates by DNA polymerase delta and epsilon requires the action of the accessory proteins proliferating cell nuclear antigen (PCNA) and activator 1.

Enzyme or complex: RC complex (Replication competent complex)